violacein biosynthesis (BRENDA pathway; reactions matched in BKMS-react)

- protodeoxyviolaceinate monooxygenase (EC 1.14.13.217); violacein synthase (EC 1.14.13.224): protodeoxyviolaceinate + NADPH + O2 = protoviolaceinate + NADP+ + H2O
   note: natural substrates
   ids: MetaCyc RXN-13341,RXN-13344; BRENDA BR51577
- protodeoxyviolaceinate monooxygenase (EC 1.14.13.217); violacein synthase (EC 1.14.13.224): protodeoxyviolaceinate + NADH + O2 = protoviolaceinate + NAD+ + H2O
   note: natural substrates
   ids: MetaCyc RXN-13341_WOP,RXN-13344_WOP; BRENDA BR51577_WOP
- no enzyme assigned; spontaneous reaction (EC 0.0.0.0): protodeoxyviolaceinate + dioxygen + H+ = prodeoxyviolacein + CO2 + H2O
   note: natural substrates
   ids: MetaCyc RXN-13346; BRENDA BR53161
-  (EC SPONTANEOUS); spontaneous reaction (EC 0.0.0.0): deoxyviolaceinate + O2 + H+ = deoxyviolacein + CO2 + H2O
   note: natural substrates
   ids: MetaCyc RXN-13345; BRENDA BR53162
-  (EC 1.4.3); 7-chloro-L-tryptophan oxidase (EC 1.4.3.23): L-tryptophan + O2 = 2-imino-3-(indol-3-yl)propanoate + H2O2
   note: natural substrates
   ids: MetaCyc RXN-10922; BRENDA BS440306
- violacein synthase (EC 1.14.13.224): protoviolaceinate + NADPH + O2 = violaceinate + NADP+ + H2O
   note: natural substrates
   ids: MetaCyc RXN-13342; BRENDA BR51738
- violacein synthase (EC 1.14.13.224): protoviolaceinate + NADH + O2 = violaceinate + NAD+ + H2O
   note: natural substrates
   ids: MetaCyc RXN-13342_WOP; BRENDA BR51738_WOP
- no enzyme assigned; spontaneous reaction (EC 0.0.0.0): protoviolaceinate + O2 + H+ = proviolacein + CO2 + H2O
   note: natural substrates
   ids: MetaCyc RXN-13347; BRENDA BR53163
-  (EC SPONTANEOUS); spontaneous reaction (EC 0.0.0.0): violaceinate + O2 + H+ = violacein + CO2 + H2O
   note: natural substrates
   ids: MetaCyc RXN-13343; BRENDA BR53164
Gene names in square brackets are Swiss-Prot proteins with that EC number.